Schematic diagram depicting our findings on the post-transcriptional regulation of CXCR4 in MCF7-HER2 cells as a result of estrogen and HER2 cross-talk and the involvement of activated PI3K and MAPK pathways and TSC2 (tuberin)
Post-Transcriptional Regulation of Chemokine Receptor CXCR4 by Estrogen in HER2 Overexpressing, Estrogen Receptor-Positive Breast Cancer Cells. Surojeet Sengupta, et al. Breast Cancer Res Treat. ;117(2):243-251. PMC2728144, Figure 6

Schematic diagram depicting our findings on the post-transcriptional regulation of CXCR4 in MCF7-HER2 cells as a result of estrogen and HER2 cross-talk and the involvement of activated PI3K and MAPK pathways and TSC2 (tuberin). Disruption of TSC1 and TSC2 interaction is known to activate the mTOR pathway which phosphorylates two key downstream proteins, 4E-BP1 and p70 S6 kinase, which are responsible for increased translation and protein synthesis. Inhibitors used to assess involvement of different components of these pathways are indicated. See for further details.

Automatic matches of the figure's words to Homo sapiens gene names (unchecked): PI3, TSC2, MTOR, EIF4E, CXCR4
